MNXR203757: reaction in the MetaNetX namespace

Reaction: S-adenosyl-L-homocysteine (MNXM1102167) + 7-O-methyldeacetylisoipecoside (MNXM1411763) + H(+) (MNXM1) = S-adenosyl-L-methionine (MNXM1363767) + deacetylisoipecoside (MNXM3253)
Mass and charge balanced.
Compounds:
- S-adenosyl-L-homocysteine (MNXM1102167; chebi:57856), C14H20N6O5S, charge 0, SMILES NC1=NC=NC2=C1N=CN2[C@@H]1O[C@H](CSCC[C@H]([NH3+])C(=O)[O-])[C@@H](O)[C@H]1O
- 7-O-methyldeacetylisoipecoside (MNXM1411763; chebi:231626), C26H36NO11, charge 1, SMILES C=C[C@H]1[C@H](O[C@@H]2O[C@H](CO)[C@@H](O)[C@H](O)[C@H]2O)OC=C(C(=O)OC)[C@H]1C[C@@H]1[NH2+]CCC2=C1C=C(OC)C(O)=C2
- H(+) (MNXM1; mnx:PROTON), H, charge 1, SMILES [H+]
- S-adenosyl-L-methionine (MNXM1363767; chebi:59789), C15H23N6O5S, charge 1, SMILES C[S+](CC[C@H]([NH3+])C(=O)[O-])C[C@H]1O[C@@H](N2C=NC3=C2N=CN=C3N)[C@H](O)[C@@H]1O
- deacetylisoipecoside (MNXM3253; chebi:58091), C25H34NO11, charge 1, SMILES C=C[C@H]1[C@H](O[C@@H]2O[C@H](CO)[C@@H](O)[C@H](O)[C@H]2O)OC=C(C(=O)OC)[C@H]1C[C@@H]1[NH2+]CCC2=C1C=C(O)C(O)=C2

The same reaction in each source database:
- Rhea 83651: deacetylisoipecoside + S-adenosyl-L-methionine = 7-O-methyldeacetylisoipecoside + S-adenosyl-L-homocysteine + H(+)
